NAD+ + 4-Hydroxy-phenyl-acetaldehyde + H2O = NADH + 4-Hydroxy-phenyl-acetic acid ( Tyrosine metabolism )
Source: INOH, through Pathway Commons. Organism: Homo sapiens.
The pairs below are inferred automatically from reactions and complexes. Any citations are for those, not for the pair itself. Where INOH names a whole class, such as kinases, every member is listed, tested or not.

Network:
(4-hydroxyphenyl)acetaldehyde is consumed under control of ALDH1A3, ALDH3A1, ALDH3B1, ALDH3B2 [PMID 3753983].
4-hydroxyphenylacetic acid is consumed under control of ALDH1A3, ALDH3A1, ALDH3B1, ALDH3B2.
(4-hydroxyphenyl)acetaldehyde is used to produce 4-hydroxyphenylacetic acid.
4-hydroxyphenylacetic acid is used to produce (4-hydroxyphenyl)acetaldehyde.
Each of ALDH1A3, ALDH3A1, ALDH3B1, ALDH3B2 controls production of (4-hydroxyphenyl)acetaldehyde [PMID 3753983]; 4-hydroxyphenylacetic acid.

Genes (4): ALDH1A3, ALDH3A1, ALDH3B1, ALDH3B2
Small molecules (2): (4-hydroxyphenyl)acetaldehyde; 4-hydroxyphenylacetic acid